Source: MetaCyc pathway diagram

Processes:
1. 3-phospho-D-glycerate + NAD+ <=> 3-phosphooxypyruvate + NADH + H+
   catalysed by: 3-PGDH; 3-phosphoglycerate dehydrogenase; 3-phosphoglycerate dehydrogenase [chloroplast]; SerA (inhibited by gly, ser)
2. 3-phosphooxypyruvate + glu <=> 3-phospho-L-serine + 2-oxoglutarate
   catalysed by: phosphoserine aminotransferase 1; PSAT; SerC; phosphoserine aminotransferase [chloroplast]
3. H2O + 3-phospho-L-serine => phosphate + ser
   catalysed by: SerB (needs or is activated by Mg2+) (inhibited by ser, fluoride); 3-phosphoserine phosphatase [chloroplast] (inhibited by ser [chloroplast]); AphA; PhoA; phosphoserine phosphatase
4. ser + a tetrahydrofolate <=> H2O + a 5,10-methylenetetrahydrofolate + gly
   catalysed by: GlyA (needs or is activated by PLP) (inhibited by methylmethanethiosulfonate, chloride, D-ala, 5,5'-dithio-bis-2-nitrobenzoate); serine hydroxymethyltransferase (needs or is activated by a tetrahydrofolate) (inhibited by PLP, Na+, glyoxylate, K+, Ca2+); SHMT; serine hydroxymethyltransferase, mitochondrial; serine hydroxymethyltransferase, cytosolic; GlyA; serine hydroxymethyltransferase 1; serine hydroxymethyltransferase (needs or is activated by PLP) (inhibited by pyridoxamine 5'-phosphate); serine hydroxymethyltransferase [mitochondrion]

This is the pathway superpathway of L-serine and glycine biosynthesis I

Identifier: SER-GLYSYN-PWY
